PARKINSON DISEASE 15, AUTOSOMAL RECESSIVE (disorder)
Organism: Homo sapiens
Source: DisGeNet, disease

Members (2):
- FBXO7, SNCA